Complex: Spermatoproteasome
Organism: Oryctolagus cuniculus
Source: CORUM 5.0

Subunits:
1. 
2. PSMA1
3. PSMA3
4. PSMA5
5. PSMA6
6. PSMA8
7. PSMB10
8. PSMB3
9. PSMB4
10. PSMB6
11. PSMB7
12. PSMB8
13. Psma7
14. Psmb9
15. Psme4